Reaction: (6aS,11aS)-2-dimethylallyl-3,6a,9-trihydroxypterocarpan (MNXM1510) + H(+) (MNXM1) + O2 (MNXM735438) + NADPH (MNXM738702) = NADP(+) (MNXM5) + glyceollin II (MNXM737140) + 2 H2O (WATER)
Mass and charge balanced.
Compounds:
- (6aS,11aS)-2-dimethylallyl-3,6a,9-trihydroxypterocarpan (MNXM1510; chebi:50118), C20H20O5, charge 0, SMILES CC(C)=CCC1=CC2=C(C=C1O)OC[C@@]1(O)C3=C(C=C(O)C=C3)O[C@@H]21
- H(+) (MNXM1; mnx:PROTON), H, charge 1, SMILES [H+]
- O2 (MNXM735438; chebi:15379), O2, charge 0, SMILES O=O
- NADPH (MNXM738702; chebi:57783), C21H26N7O17P3, charge -4, SMILES NC(=O)C1=CN([C@@H]2O[C@H](COP(=O)([O-])OP(=O)([O-])OC[C@H]3O[C@@H](N4C=NC5=C4N=CN=C5N)[C@H](OP(=O)([O-])[O-])[C@@H]3O)[C@@H](O)[C@H]2O)C=CC1
- NADP(+) (MNXM5; chebi:58349), C21H25N7O17P3, charge -3, SMILES NC(=O)C1=CC=C[N+]([C@@H]2O[C@H](COP(=O)([O-])OP(=O)([O-])OC[C@H]3O[C@@H](N4C=NC5=C4N=CN=C5N)[C@H](OP(=O)([O-])[O-])[C@@H]3O)[C@@H](O)[C@H]2O)=C1
- glyceollin II (MNXM737140; chebi:52127), C20H18O5, charge 0, SMILES CC1(C)C=CC2=CC3=C(C=C2O1)OC[C@@]1(O)C2=C(C=C(O)C=C2)O[C@@H]31
- H2O (WATER; mnx:WATER), H2O, charge 0, SMILES [H]O[H]

The same reaction in each source database:
- ModelSEED: NADPH + O2 + H+ + Glyceocarpin = 2 H2O + NADP + (-)-Glyceollin II

Names: 2-dimethylallyl-(6aS,11aS)-3,6a,9-trihydroxypterocarpan,NADPH:oxygen oxidoreductase (cyclizing); 2-(or 4-)dimethylallyl-(6aS,11aS)-3,6a,9-trihydroxypterocarpan,NADPH:oxygen oxidoreductase (cyclizing); 2-dimethylallyl-(6aS,11aS)-3,6a,9-trihydroxypterocarpan,NADPH:oxygen; R07195; glyceollin synthase; oxidoreductase (cyclizing); RXN-4512.r
EC numbers: 1.14.13.85 (Transferred entry: 1.14.14.135)
Source identifiers: ModelSEED rxn04974, ModelSEED rxn23955
MetaNetX MNXR149785
